Relations of Homo sapiens LINC00693 in Comparative Toxicogenomics Database, through Pathway Commons

LINC00693 is affected by Aflatoxin B2 alpha [PMID 30157460]; benzo[a]pyrene [PMID 30157460]; benzo[e]pyrene [PMID 30157460]; bisphenol A [PMID 31601247]; fulvestrant [PMID 31601247]; methapyrilene [PMID 30157460]; propofol [PMID 35238236]; sodium arsenite [PMID 29301061].